Pathway: dTTP biosynthesis
Organism: Photorhabdus laumondii subsp. laumondii (strain DSM 15139 / CIP 105565 / TT01) (Photorhabdus luminescens subsp. laumondii)

Class: Pyrimidine metabolism

Member: Thymidylate synthase, gene thyA (plu0623), UniProt Q7N8U4, EC 2.1.1.45
  dUMP + (6R)-5,10-methylene-5,6,7,8-tetrahydrofolate = 7,8-dihydrofolate + dTMP [RHEA:12104]
  Location: Cytoplasm
  Evidence for the pathway: by sequence model
